Glycine biosynthesis in Shigella sonnei (strain Ss046)

Class: Amino-acid biosynthesis

Sub-pathway: glycine from L-serine
Step 1 of 1: Serine hydroxymethyltransferase, gene glyA (SSON_2634), UniProt Q3YZ04, EC 2.1.2.1
  (6R)-5,10-methylene-5,6,7,8-tetrahydrofolate + glycine + H2O = (6S)-5,6,7,8-tetrahydrofolate + L-serine [RHEA:15481]
  Cofactors: pyridoxal 5'-phosphate
  Location: Cytoplasm
  Function: Catalyzes the reversible interconversion of serine and glycine with tetrahydrofolate (THF) serving as the one-carbon carrier. This reaction serves as the major source of one-carbon groups required for the biosynthesis of purines, thymidylate, methionine, and other important biomolecules. Also exhibits THF-independent aldolase activity toward beta-hydroxyamino acids, producing glycine and aldehydes, via a retro-aldol mechanism.
  Evidence for the pathway: by sequence model
